GlcR regulon
Bifidobacterium longum NCC2705, RegPrecise 3

Biological process: Glucose utilization
Regulator family: BglG
Regulator locus tag: BL1633
Regulog: GlcR - Bifidobacteriaceae
Regulator type: Transcription factor
Size: 2 genes in 1 operons
Method: comparative genomics reconstruction; positions are relative to the first gene's start codon

Regulated operons:
Operon ptsG-glcR
  Site: CAGGTCTTGCCTC-(5)-GAGTAACAACCCT at -342 (score 9.3)
  ptsG (BL1632): PTS system, glucose-specific IIABC component
  glcR (BL1633): Glucose utilization antiterminator, BglG family
